Equation: [(1->4)-N-acetyl-beta-D-glucosaminyl](n) + H2O = [(1->4)-N-acetyl-beta-D-glucosaminyl](n-1) + N-acetyl-D-glucosamine
Left side:
- [(1->4)-N-acetyl-beta-D-glucosaminyl](n): POLYMER:9593; formula H2O(C8H13NO5)n, charge (0)(0)n; polymer of CHEBI:17029
- H2O [water]: CHEBI:15377; formula H2O, charge 0; SMILES O
Right side:
- [(1->4)-N-acetyl-beta-D-glucosaminyl](n-1): POLYMER:20845; formula H2O(C8H13NO5)n-1, charge (0)(0)n-1; polymer of CHEBI:17029
- N-acetyl-D-glucosamine: CHEBI:506227; formula C8H15NO6, charge 0; SMILES CC(=O)N[C@H]1C(O)O[C@H](CO)[C@@H](O)[C@@H]1O
Status: approved, chemically balanced.

Literature: PMID:41999891

Enzyme classification: EC 3.2.1.231, Hydrolases; Glycosylases; Glycosidases, i.e. enzymes hydrolyzing O- and S-glycosyl compounds
Cross-references: MetaCyc RXN-25890
Rhea entry RHEA:87759.
